Reaction: 2 sucrose (MNXM1104180) = D-glucose (MNXM1364061) + 6-kestotriose (MNXM733775)
Mass and charge balanced.
Compounds:
- sucrose (MNXM1104180; chebi:17992), C12H22O11, charge 0, SMILES OC[C@H]1O[C@@](CO)(O[C@H]2O[C@H](CO)[C@@H](O)[C@H](O)[C@H]2O)[C@@H](O)[C@@H]1O
- D-glucose (MNXM1364061; chebi:4167), C6H12O6, charge 0, SMILES OC[C@H]1OC(O)[C@H](O)[C@@H](O)[C@@H]1O
- 6-kestotriose (MNXM733775; chebi:64833), C18H32O16, charge 0, SMILES OC[C@H]1O[C@@](CO)(OC[C@H]2O[C@@](CO)(O[C@H]3O[C@H](CO)[C@@H](O)[C@H](O)[C@H]3O)[C@@H](O)[C@@H]2O)[C@@H](O)[C@@H]1O

The same reaction in each source database:
- MetaCyc: 2 sucrose => 6-kestotriose + D-glucopyranose
- ModelSEED: 2 Sucrose = D-Glucose + Levan n

Names: levansucrase
EC numbers: 2.4.1.10 (levansucrase)
Source identifiers: MetaCyc RXN-1803, ModelSEED rxn41063
MetaNetX MNXR121348
